CB 3717
Mus musculus, Comparative Toxicogenomics Database, MeSH C031662

CB 3717 results in increased expression of mRNA:
- Hgf, Met (PMID 11139396)
- Odc1 (PMID 10354516)
- Sat1 (PMID 12545203)

CB 3717 results in increased activity of protein:
- Odc1 (PMID 10354516)
- Sat1 (PMID 12545203)

Interactions in context:
- CB 3717 inhibits the reaction [Testosterone results in increased expression of MET mRNA] (PMID 11139396)
- Testosterone inhibits the reaction [CB 3717 results in increased expression of MET mRNA] (PMID 11139396)
- CB 3717 inhibits the reaction [Testosterone results in increased activity of ODC1 protein] (PMID 11139396)
- CB 3717 inhibits the reaction [Testosterone results in increased expression of ODC1 mRNA] (PMID 11139396)
- Reserpine inhibits the reaction [CB 3717 results in increased activity of ODC1 protein] (PMID 10354516, 17371283)
- Reserpine inhibits the reaction [CB 3717 results in increased expression of ODC1 mRNA] (PMID 10354516)
